A KEGG ortholog group

[Functional classification]
KEGG Orthology (KO) > Brite Hierarchies > Protein families: signaling and cellular processes > Domain-containing proteins not elsewhere classified
Domain-containing proteins not elsewhere classified > Pleckstrin homology (PH) domain-containing proteins > Other PH domain-containing proteins

This ortholog is pleckstrin homology domain-containing family G member 6.
KEGG ortholog K23861
Symbol: PLEKHG6

[Genes in model organisms]
Homo sapiens (human): PLEKHG6
Mus musculus (house mouse): Plekhg6
Rattus norvegicus (rat): Plekhg6
Danio rerio (zebrafish): plekhg6

[Cross-references]
GO: 0005089

[References]
Wu D et al. A novel guanine nucleotide exchange factor MyoGEF is required for cytokinesis. Cell Cycle 5:1234-9 (2006) doi:10.4161/cc.5.11.2815
